Regulon: LtbR regulon
Organism: Mycobacterium tuberculosis H37Rv
Source: RegPrecise 3
Regulator type: Transcription factor
Regulation mode: repressor
Size: 3 genes in 2 operons
Method: comparative genomics reconstruction; positions are relative to the first gene's start codon
Biological process: Leucine biosynthesis
Regulator family: IclR
Regulator locus tag: Rv2989
Regulog: LtbR - Mycobacteriaceae

Regulated operons:
- leuC-leuD. Site: CGTCTCGTATTTTGAGATG at -58 (score 5.5). Genes: leuC (Rv2988c): 3-isopropylmalate dehydratase large subunit (EC 4.2.1.33); leuD (Rv2987c): 3-isopropylmalate dehydratase small subunit (EC 4.2.1.33).
- ltbR. Site: CATCTCAAAATACGAGACG at -32 (score 5.5). Genes: ltbR (Rv2989): Leucine and tryptophan biosynthesis transcriptional regulator LtbR, IclR family.
